SBML model, repository sybila/biodivine-boolean-models: source

Organism: Homo sapiens


Species
- receptor complex_complex_cell: symbol csa10; levels 0-1
- ISGF3_complex: symbol csa4; levels 0-1
- receptor complex_complex_cell: symbol csa9; levels 0-1
- receptor complex_complex_cell: symbol csa11; levels 0-1
- Inhibited ISGF3 precursor_complex: symbol csa14; levels 0-1
- p38-NFkB_complex: symbol csa41; levels 0-1; UniProt Q14653 IRF3
- inhibited ribosomal 40S SU_complex: symbol csa15; levels 0-1
- inhibited 80S ribosome_complex: symbol csa16; levels 0-1
- RIG-I-MAVS_complex_mitochondrion: symbol csa17; levels 0-1; UniProt O14920 IKBKB; UniProt O15111 CHUK; UniProt Q9UHD2 TBK1
- ISGF3 precursor_complex: symbol csa12; levels 0-1
- RIG-I-MAVS_complex_peroxisome: symbol csa21; levels 0-1
- 80S ribosome_complex: symbol csa44; levels 0-1
- RIG-1 M-Protein_complex: symbol csa35; levels 0-1
- RIG-I:dsRNA_complex_mitochondrion: symbol csa36; levels 0-1
- RIG-I:dsRNA_complex_mitochondrion: symbol csa37; levels 0-1
- Riplet:TRIM25_complex: symbol csa38; levels 0-1; fixed
- ribosomal 60S subunit_complex: symbol csa47; levels 0-1; fixed
- ribosomal 40S subunit_complex: symbol csa48; levels 0-1; fixed
- IFNs_complex: symbol csa53; levels 0-1
- receptor complex_complex_cell: symbol csa34; levels 0-1
- antiviral proteins_complex: symbol csa59; levels 0-1
- Ifn lambda_complex: symbol csa60; levels 0-1
- STAT1_empty: symbol sa4; levels 0-1; fixed
- STAT2_empty: symbol sa6; levels 0-1; fixed
- IRF9: symbol sa10; levels 0-1; fixed
- STAT3: symbol sa11; levels 0-1; fixed
- ISGs_rna: symbol sa14; levels 0-1
- IFN-sensitive-response-element_gene: symbol sa16; levels 0-1; fixed
- SOCS1: symbol sa45; levels 0-1; fixed
- SOCS3: symbol sa46; levels 0-1; fixed
- Nsp1: symbol sa70; levels 0-1; fixed; UniProt P0C6X7 rep
- viral RNA_rna: symbol sa75; levels 0-1; fixed
- viral RNA+N-methyl-Guanine_rna: symbol sa76; levels 0-1
- 5'cap-viral-RNA_rna: symbol sa77; levels 0-1
- nsp14: symbol sa80; levels 0-1; fixed
- nsp16: symbol sa81; levels 0-1; fixed
- dsRNA_rna: symbol sa82; levels 0-1
- IRF1_phosphorylated: symbol sa92; levels 0-1
- IFN-III_rna: symbol sa96; levels 0-1
- IFN-III: symbol sa97; levels 0-1
- RIG-I: symbol sa99; levels 0-1; fixed; UniProt O95786 RIGI
- MAVS: symbol sa100; levels 0-1; fixed; UniProt Q7Z434 MAVS
- PLPro: symbol sa101; levels 0-1; fixed; UniProt P0C6X7 rep; UniProt P0C6U8
- M: symbol sa103; levels 0-1; fixed; UniProt P0DTC5
- dsRNA_vesicle_rna: symbol sa125; levels 0-1
- IRF3_phosphorylated: symbol sa126; levels 0-1; UniProt Q14653 IRF3
- RNA_rna: symbol sa128; levels 0-1; fixed

Logical rules
- receptor complex_complex_cell (csa10): level 1 if csa9 = 1 and csa60 = 1; otherwise 0
   inputs: receptor complex_complex_cell (csa9) (activates), Ifn lambda_complex (activates)
- ISGF3_complex: level 1 if csa12 = 1 and sa10 = 1; otherwise 0
   inputs: ISGF3 precursor_complex (activates), IRF9 (activates)
   PMID 30936491
- receptor complex_complex_cell (csa9): level 1 if csa10 = 1; otherwise 0
   inputs: receptor complex_complex_cell (csa10) (activates)
   K_D 15-65 * 10^-9 M
- receptor complex_complex_cell (csa11): level 1 if csa10 = 1 and sa46 = 1; otherwise 0
   inputs: receptor complex_complex_cell (csa10) (activates), SOCS3 (activates)
- Inhibited ISGF3 precursor_complex: level 1 if csa12 = 1 and sa11 = 1; otherwise 0
   inputs: ISGF3 precursor_complex (activates), STAT3 (activates)
   PMID 30936491
- p38-NFkB_complex: level 1 if sa126 = 1; otherwise 0
   inputs: IRF3_phosphorylated (activates)
   PMID 25045870, PMID 25636800
- inhibited ribosomal 40S SU_complex: level 1 if csa48 = 1 and sa70 = 1; otherwise 0
   inputs: ribosomal 40S subunit_complex (activates), Nsp1 (activates)
   PMID 32680882
   https://doi.org/10.1101/2020.05.18.102467
- inhibited 80S ribosome_complex: level 1 if csa44 = 1 and sa70 = 1; otherwise 0
   inputs: 80S ribosome_complex (activates), Nsp1 (activates)
   PMID 32680882
   https://doi.org/10.1101/2020.05.18.102467
- RIG-I-MAVS_complex_mitochondrion: level 1 if csa37 = 1 and sa100 = 1; otherwise 0
   inputs: RIG-I:dsRNA_complex_mitochondrion (csa37) (activates), MAVS (activates)
   PMID 25636800, PMID 25045870, PMID 25636800
- ISGF3 precursor_complex: level 1 if sa4 = 1 and csa10 = 1 or sa6 = 1 and csa10 = 1; otherwise 0
   inputs: STAT1_empty (activates), receptor complex_complex_cell (csa10) (activates), STAT2_empty (activates)
   PMID 30936491, PMID 30936491, PMID 30936491
- RIG-I-MAVS_complex_peroxisome: level 1 if sa82 = 1; otherwise 0
   inputs: dsRNA_rna (activates)
   PMID 25636800
- 80S ribosome_complex: level 1 if csa47 = 1 and csa48 = 1; otherwise 0
   inputs: ribosomal 60S subunit_complex (activates), ribosomal 40S subunit_complex (activates)
   PMID 32680882
- RIG-1 M-Protein_complex: level 1 if sa103 = 1 and sa99 = 1; otherwise 0
   inputs: M (activates), RIG-I (activates)
   PMID 32626922
   not yet confirmed for SARS-CoV-2! doi.org/10.3892/ijmm.2020.4636
- RIG-I:dsRNA_complex_mitochondrion (csa36): level 1 if sa99 = 1 and sa82 = 1 or csa37 = 1 and sa101 = 1; otherwise 0
   inputs: RIG-I (activates), dsRNA_rna (activates), RIG-I:dsRNA_complex_mitochondrion (csa37) (activates), PLPro (activates)
   PMID 25045870, PMID 25554382
   only confirmed for SARS-CoV!
- RIG-I:dsRNA_complex_mitochondrion (csa37): level 1 if csa36 = 1 and csa38 = 1; otherwise 0
   inputs: RIG-I:dsRNA_complex_mitochondrion (csa36) (activates), Riplet:TRIM25_complex (activates)
   PMID 22390971
- IFNs_complex: level 1 if sa14 = 1 and csa44 = 1; otherwise 0
   inputs: ISGs_rna (activates), 80S ribosome_complex (activates)
   PMID 30936491
- receptor complex_complex_cell (csa34): level 1 if csa10 = 1 and sa45 = 1; otherwise 0
   inputs: receptor complex_complex_cell (csa10) (activates), SOCS1 (activates)
- antiviral proteins_complex: level 1 if sa14 = 1 and csa44 = 1; otherwise 0
   inputs: ISGs_rna (activates), 80S ribosome_complex (activates)
   PMID 30936491
- Ifn lambda_complex: level 1 if sa97 = 1 or csa10 = 1; otherwise 0
   inputs: IFN-III (activates), receptor complex_complex_cell (csa10) (activates)
   K_D 15-65 * 10^-9 M
- ISGs_rna: level 1 if sa16 = 1 and csa4 = 1; otherwise 0
   inputs: IFN-sensitive-response-element_gene (activates), ISGF3_complex (activates)
   PMID 30936491
- viral RNA+N-methyl-Guanine_rna: level 1 if sa75 = 1 and sa80 = 1; otherwise 0
   inputs: viral RNA_rna (activates), nsp14 (activates)
   described for SARS-CoV, proposed to be the same in SARS-CoV-2 because of high sequence homology
- 5'cap-viral-RNA_rna: level 1 if sa76 = 1 and sa81 = 1; otherwise 0
   inputs: viral RNA+N-methyl-Guanine_rna (activates), nsp16 (activates)
   described for SARS-CoV, proposed to be the same in SARS-CoV-2 because of high sequence homology
- dsRNA_rna: level 1 if sa125 = 1 or sa128 = 1; otherwise 0
   inputs: dsRNA_vesicle_rna (activates), RNA_rna (activates)
- IRF1_phosphorylated: level 1 if csa21 = 1; otherwise 0
   inputs: RIG-I-MAVS_complex_peroxisome (activates)
   PMID 25045870
- IFN-III_rna: level 1 if csa41 = 1 or sa92 = 1; otherwise 0
   inputs: p38-NFkB_complex (activates), IRF1_phosphorylated (activates)
   https://www.nature.com/articles/ni.2924
- IFN-III: level 1 if sa96 = 1; otherwise 0
   inputs: IFN-III_rna (activates)
- dsRNA_vesicle_rna: level 1 if sa82 = 1; otherwise 0
   inputs: dsRNA_rna (activates)
- IRF3_phosphorylated: level 1 if csa17 = 1; otherwise 0
   inputs: RIG-I-MAVS_complex_mitochondrion (activates)
   PMID 25636800